Organism: Homo sapiens

Regulation collected from pathway and interaction resources:
1. F2 (Prothrombin) activates [this gene product] [CellChatDB, CellTalkDB, Fantom5, HPMR, HPRD, Ramilowski2015, SIGNOR, STRING, Wang, connectomeDB2020, iTALK; PMID 1135698510978160, 11356985, 10978167, 11]
2. PLG (Plasminogen) activates [this gene product] [CellChatDB, CellTalkDB, Cellinker, Fantom5, HINT, HPRD, HPRD-phos, Ramilowski2015, Wang, connectomeDB2020, iTALK; PMID 10978167, 12604689, 9020112]
3. KLK5 (Kallikrein-5) acts on [this gene product] [CellChatDB; PMID 33543017, 35102281]
4. PRSS1 (Serine protease 1) activates [this gene product] [CA1, CellChatDB, Cui2007, SIGNOR, Wang; PMID 9349532, 10978167]
5. TPSAB1 (Tryptase alpha/beta-1) activates [this gene product] [Cellinker, SIGNOR; PMID 9020112, 21999702]
6. ARRB1 (Beta-arrestin-1) inhibits [this gene product] [CA1, Cui2007, Wang; PMID 10725339]
7. CAPN1 (Calpain-1 catalytic subunit) inhibits [this gene product] [HPRD, SIGNOR; PMID 10978167]
8. CAPN2 (Calpain-2 catalytic subunit) inhibits [this gene product] [HPRD, SIGNOR; PMID 10978167]
9. COPS5 (COP9 signalosome complex subunit 5) inhibits [this gene product] [HPRD, IntAct, Lit-BM-17, Wang; PMID 16410250]
10. CTSG (Cathepsin G) inhibits (majority of sources) or activates [this gene product] [CellChatDB, HPRD, SIGNOR, Wang; PMID 10978167]
11. ELANE (Neutrophil elastase) inhibits [this gene product] [HPRD, SIGNOR; PMID 10978167]
12. KLK14 (Kallikrein-14) acts on [this gene product] [CellChatDB; PMID 35102281]
13. KLK2 (Kallikrein-2) acts on [this gene product] [CellChatDB; PMID 35102281]
14. KLK4 (Kallikrein-4) acts on [this gene product] [CellChatDB; PMID 35102281]
15. KLK6 (Kallikrein-6) acts on [this gene product] [CellChatDB; PMID 35102281]
16. KLK7 (Kallikrein-7) acts on [this gene product] [CellChatDB; PMID 33543017]
17. PRSS2 (Trypsin-2) activates [this gene product] [CellChatDB, SIGNOR, Wang; PMID 10978167]
18. PRSS3 (Trypsin-3) activates [this gene product] [CellChatDB, SIGNOR, Wang; PMID 10978167]
19. PRTN3 (Myeloblastin) inhibits [this gene product] [HPRD, SIGNOR; PMID 10978167]
20. Signalling regulators without a cited paper, each inhibits [this gene product]: CCN2, TGFB1 [Wang]
21. Signalling regulators without a cited paper, each activates [this gene product]: F2R, MAPK1, TMPRSS11D, TNF [Wang]; GZMA [CellChatDB, Wang]
22. E2F4 (Transcription factor E2F4) regulates transcription of [this gene product] [HTRIdb; PMID 17531812]
23. 126961334 inhibits [this gene product] [SIGNOR; PMID 28445455]
24. 126961335 inhibits [this gene product] [SIGNOR; PMID 28445455]
25. 49843508 inhibits [this gene product] [SIGNOR; PMID 20873792]
26. Small molecules without a cited paper, each acts on [this gene product]: 5743 [CancerDrugsDB]
27. Cleavage at Lys34 by PRSS2 [SIGNOR; PMID 10978167]; PRSS3 [SIGNOR; PMID 10978167]; PRSS1 [SIGNOR; PMID 10978167]
28. Cleavage at Arg36 by PLG [HPRD; PMID 10978167, 12604689, 9020112]; PRSS2 [SIGNOR; PMID 10978167]; PRSS3 [SIGNOR; PMID 10978167]; PRSS1 [SIGNOR; PMID 10978167]
29. Cleavage at Leu38 by CTSG [SIGNOR; PMID 10978167]
30. Cleavage at Val42 by ELANE [SIGNOR; PMID 10978167]
31. Cleavage at Thr45 by CAPN2 [SIGNOR; PMID 10978167]
32. Cleavage at Val48 by PRTN3 [SIGNOR; PMID 10978167]; ELANE [SIGNOR; PMID 10978167]
33. Cleavage at Val53 by ELANE [SIGNOR; PMID 10978167]
34. Cleavage at Val55 by PRTN3 [SIGNOR; PMID 10978167]
35. Cleavage at Thr57 by PRTN3 [SIGNOR; PMID 10978167]
36. Cleavage at Val58 by ELANE [SIGNOR; PMID 10978167]; CAPN2 [SIGNOR; PMID 10978167]
37. Cleavage at Phe59 by CTSG [SIGNOR; PMID 10978167]; CAPN1 [SIGNOR; PMID 10978167]
38. Cleavage at Val61 by PRTN3 [SIGNOR; PMID 10978167]
39. Cleavage at Asp62 by PRTN3 [SIGNOR; PMID 10978167]
40. Cleavage at Phe64 by CTSG [SIGNOR; PMID 10978167]
41. Cleavage at Gly71 by CAPN2 [SIGNOR; PMID 10978167]
42. Cleavage at Lys72 by PRTN3 [SIGNOR; PMID 10978167]
43. Cleavage at Thr74 by PRTN3 [SIGNOR; PMID 10978167]; ELANE [SIGNOR; PMID 10978167]
44. Cleavage at Thr75 by PRTN3 [SIGNOR; PMID 10978167]
45. Cleavage at Val76 by PRTN3 [SIGNOR; PMID 10978167]; ELANE [SIGNOR; PMID 10978167]
46. Binding partners, no direction known: CBL [HPRD, SPIKE; PMID 15708858]; GPRASP1 [HPRD, InnateDB; PMID 15452121]; TMED2 [HINT, IntAct; PMID 17693410, 21219331]

Intercellular roles and location: adhesion, cell adhesion, cell surface, extracellular, intracellular, plasma membrane, plasma membrane transmembrane, receptor, transmembrane

Target: F2RL1
Identifier: P55085
Protein name: Proteinase-activated receptor 2